Pathway figure: The straight-chain ester biosynthetic pathway from fatty acids
Paper: Analyses of Expressed Sequence Tags from Apple. Richard D. Newcomb, et al. Plant Physiol. 2006 May;141(1):147-166. PMC1459330, F5

Caption: The straight-chain ester biosynthetic pathway from fatty acids. Apple sequences encoding enzymes involved in straight-chain ester biosynthesis were identified by BLASTx (e-05 cutoff) using the PIR NREF database (). Numbers in parentheses under ESTs refer to the number of apple NR sequences, singletons, TC sequences, and total number of ESTs, respectively.
